Damage, Lipid bilayer leads to Occurrence, Ballooning degeneration (hepatocyte)
Key event relationship 840, AOP-Wiki
Upstream event: Damage, Lipid bilayer
Downstream event: Occurrence, Ballooning degeneration (hepatocyte)

Part of:
- Phospholipase A2 (LPLA2) inhibitors leading to hepatotoxicity (AOP 130)